TRIM23 (tripartite motif containing 23)
Homo sapiens, UbiBrowser, known E3 ligase substrates

E3 family: RING

Substrates (4):
- IKBKG (inhibitor of nuclear factor kappa B kinase regulatory subunit gamma): PMID 32296023
- TP53 (tumor protein p53): We show in this study that TRIM23 physically binds to P53 and enhances the ubiquitination of P53, thereby promoting tumour proliferation; PMID 32227572
- TRAF6 (TNF receptor associated factor 6): In the presence of the human cytomegalovirus (HCMV) protein UL144, participates in 'Lys-63'-linked auto-ubiquitination of TRAF6 resulting in the virally controlled activation of NF-kappa-B at early time of infection
- TRIM23 (tripartite motif containing 23): PMID 15684077
